MNXR104205: Galactose/N-acetylglucosamine 6-O-sulfotransferase, Golgi apparatus

Reaction: adenosine 3',5'-bisphosphate (MNXM1103458) + Keratan sulfate I biosynthesis, precursor 11 (MNXM11947) = 3'-phosphoadenylyl sulfate (MNXM1104555) + Keratan sulfate I biosynthesis, precursor 10 (MNXM11946)
Not balanced or not checked.
Compounds:
- adenosine 3',5'-bisphosphate (MNXM1103458; chebi:58343), C10H11N5O10P2, charge -4, SMILES NC1=NC=NC2=C1N=CN2[C@@H]1O[C@H](COP(=O)([O-])[O-])[C@@H](OP(=O)([O-])[O-])[C@H]1O
- Keratan sulfate I biosynthesis, precursor 11 (MNXM11947; biggM:ksi_pre11)
- 3'-phosphoadenylyl sulfate (MNXM1104555; chebi:58339), C10H11N5O13P2S, charge -4, SMILES NC1=NC=NC2=C1N=CN2[C@@H]1O[C@H](COP(=O)([O-])OS(=O)(=O)[O-])[C@@H](OP(=O)([O-])[O-])[C@H]1O
- Keratan sulfate I biosynthesis, precursor 10 (MNXM11946; biggM:ksi_pre10)

The same reaction in each source database:
- BiGG S6T6g (Galactose/N-acetylglucosamine 6-O-sulfotransferase, Golgi apparatus): H+ + Keratan sulfate I biosynthesis, precursor 11 + Adenosine 3',5'-bisphosphate = Keratan sulfate I biosynthesis, precursor 10 + 3'-Phosphoadenylyl sulfate
